Causal activity model. Organism: Mus musculus.

1. activity of Ext1 [mutant phenotype: PMID 32201365]
   is causally upstream of or within gene expression [mutant phenotype: PMID 32201365] (Mild alterations in gene expression of GAG synthesizing enzymes and core proteins; increased expression of the GPI-anchored glypicans (Gpc), Gpc2, Gpc3 and Gpc6 in Ext1gt/gt chondrocytes. the small leucin-rich proteoglycan decorin (Dcn) was reduced, while the expression of biglycan (Bgn) was elevated. Importantly, the expression of aggrecan (Acan) the major PG of the interterritorial ECM, was increased, accompanied by an increased expression of the hyaluronan binding link protein (Hpln1))

2. activity of Ext1 [mutant phenotype: PMID 32201365]
   is causally upstream of or within sulfation [mutant phenotype: PMID 32201365] (Detailed disaccharide analysis revealed an increase in total 6-O-sulfation, mostly found on N-sulfated disaccharides and, consequently, fewer mono N-sulfated disaccharides)

3. activity of Ext1 [mutant phenotype: PMID 32201365]
   is causally upstream of or within step 4 (chondroitin sulfate proteoglycan metabolic process) [mutant phenotype: PMID 32201365] (increase in the number of CS chains in chondrocytes; CS levels are increased in undifferentiat mesenchymal cells of Ext1gt/gt mutants)

4. chondroitin sulfate proteoglycan metabolic process
   is causally upstream of, positive effect (+) fibroblast growth factor receptor signaling pathway [mutant phenotype: PMID 32201365]

5. activity of Ext1 [mutant phenotype: PMID 32201365]
   is causally upstream of or within heparin proteoglycan metabolic process [mutant phenotype: PMID 32201365] (Analysis of the immunofluorescence signal on E15.5 forelimb sections revealed reduced total levels of HS in Ext1gt/gt mutants, while the number of chains seemed not to be altered)

6. activity of Hs2st1 [mutant phenotype: PMID 32201365]
   is causally upstream of or within gene expression [mutant phenotype: PMID 32201365] (In the Hs2st1 mutants, Dcn was the only CSPG core protein showing significantly reduced expression, while the expression levels of Acan and Hapln1 were slightly increased)

7. activity of Ext1 [mutant phenotype: PMID 32201365]
   is causally upstream of or within step 8 (chondroitin sulfate proteoglycan metabolic process) [mutant phenotype: PMID 32201365]

8. chondroitin sulfate proteoglycan metabolic process
   is causally upstream of, positive effect (+) BMP signaling pathway [mutant phenotype: PMID 32201365]

Gene products: Ext1, Hs2st1

Model: Ext1 Hs2st1 mouse PMID:32201365